Organism: Methylobacterium nodulans (strain LMG 21967 / CNCM I-2342 / ORS 2060)

Sub-pathway: protein N(6)-(lipoyl)lysine from octanoyl-[acyl-carrier-protein]
Step 2 of 2: Lipoyl synthase, gene lipA (Mnod_6533), UniProt B8IDD6, EC 2.8.1.8
  [[Fe-S] cluster scaffold protein carrying a second [4Fe-4S](2+) cluster] + N(6)-octanoyl-L-lysyl-[protein] + 2 oxidized [2Fe-2S]-[ferredoxin] + 2 S-adenosyl-L-methionine + 4 H(+) = [[Fe-S] cluster scaffold protein] + N(6)-[(R)-dihydrolipoyl]-L-lysyl-[protein] + 4 Fe(3+) + 2 hydrogen sulfide + 2 5'-deoxyadenosine + 2 L-methionine + 2 reduced [2Fe-2S]-[ferredoxin] [RHEA:16585]
  Cofactors: [4Fe-4S] cluster
  Location: Cytoplasm
  Evidence for the pathway: by sequence model

Pathway: protein lipoylation via endogenous pathway (protein modification) in Methylobacterium nodulans (strain LMG 21967 / CNCM I-2342 / ORS 2060).
